Relations of Homo sapiens STK4 in HumanCyc, through Pathway Commons
Pathway Commons derived these pairs by rule from the database's reactions. Any PMIDs belong to those reactions, and may not test the pair.

STK4 catalyses a step that follows the step catalysed by OGA [PMID 11788610].